PWWP3B (Homo sapiens): relations recorded in Comparative Toxicogenomics Database
This database curates links between chemicals and genes. Its gene-to-gene pairs are inferred by rule, often only because both genes are linked to the same chemical, so the cited papers may not show a direct effect.

PWWP3B has its expression controlled by NOG [PMID 27188386]; PPARA [PMID 19710929]; TGFB1 [PMID 30165855].
PWWP3B is affected by 17beta-estradiol [PMID 30165855]; 17beta-hydroxy-5alpha-androstan-3-one [PMID 29581250]; 2,3,7,8-tetrachlorodibenzodioxine [PMID 19770486, 20106945]; CGP 52608 [PMID 28238834]; acrylamide [PMID 28959563, 32763439]; afimoxifene [PMID 21233418]; aflatoxin B1 [PMID 30157460]; all-trans-retinoic acid [PMID 21934132]; benzo[a]pyrene [PMID 30157460]; cyclosporin A [PMID 20106945, 27989131]; dorsomorphin [PMID 27188386]; doxorubicin [PMID 29803840]; estrogen [PMID 21233418]; iron dichloride [PMID 35984750]; methylmercury chloride [PMID 23179753, 27188386, 28001369]; paracetamol [PMID 29067470]; perfluorooctane-1-sulfonic acid [PMID 27153767]; phenylmercury acetate [PMID 26272509, 27188386]; pirinixic acid [PMID 19710929]; progesterone [PMID 20864642]; sunitinib [PMID 31533062]; trichostatin A [PMID 24935251, 27188386]; valproic acid [PMID 23179753, 24383497, 24935251, 26272509, 27188386, 29154799]; vorinostat [PMID 27188386].
PWWP3B is in a complex with RORA.